# hydroxy mycolic acid synthase MmaA4
KEGG ortholog K26592
Symbol: mmaA4, hma

Pathways
* Mycolic acid biosynthesis (map00074)

Genes in model organisms
* Mycobacterium tuberculosis H37Rv: mmaA4

Cross-references
* COG: COG2230

References
* Yuan Y and Barry CE 3rd. A common mechanism for the biosynthesis of methoxy and cyclopropyl mycolic acids in Mycobacterium tuberculosis. Proc Natl Acad Sci U S A 93:12828-33 (1996) PMID:8917504
* PaweLczyk J and Kremer L. The Molecular Genetics of Mycolic Acid Biosynthesis. Microbiol Spectr 2:MGM2-0003-2013 (2014) PMID:26104214
